pederin precursor (cpd45966) in ModelSEED biochemistry

formula C21H37NO7, charge 0, mass 415.526; SMILES C=C1C[C@](O)(CC(=O)NC[C@@H]2C[C@@H](O)C(C)(C)[C@@H](C[C@H](O)CO)O2)O[C@H](C)[C@@H]1C; InChIKey YWJZKKGHAWXBLL-QLCFXWRVSA-N

MetaCyc CPD-22181

Formed in:
- NADPH + O2 + H+ + a (3S)-3-hydroxy-4-[(4R,6S)-4-hydroxy-6-({2-[(2R,5R,6R)-2-hydroxy-5,6-dimethyl-4-methylideneoxan-2-yl]acetamido}methyl)-3,3-dimethyloxan-2-yl]butanoyl-[PedF polyketide synthase] <=> NADP + CO2 + pederin precursor + a holo [PedF polyketide synthase] (rxn58154)
Consumed in:
- pederin precursor => pseudopederin (rxn59450)